ACSL1, acyl-CoA synthetase long-chain family member 1 (Homo sapiens)

Lipid-related gene in the LIPID MAPS Proteome Database (LMP000446). Gene ID 2180. UniProt P33121.

Synonyms: ACS1; FACL1; FACL2; LACS; LACS1; LACS2
Map Location: 4q35.1
Summary: The protein encoded by this gene is an isozyme of the long-chain fatty-acid-coenzyme A ligase family. Although differing in substrate specificity, subcellular localization, and tissue distribution, all isozymes of this family convert free long-chain fatty acids into fatty acyl-CoA esters, and thereby play a key role in lipid biosynthesis and fatty acid degradation. Several transcript variants encoding different isoforms have been found for this gene. [provided by RefSeq, Nov 2013]
KEGG pathways: Adipocytokine signaling pathway; PPAR signaling pathway; Peroxisome
BioCyc pathways: fatty acid alpha-oxidation II
GO function: catalytic activity (IEA)
Domains: AMP-binding, conserved site; AMP-dependent synthetase/ligase